Kinase or kinase group: CDK4 (cyclin dependent kinase 4)
Species: Homo sapiens
Database: Phospho.ELM

Substrates and sites (4):
- RBL1 (RB transcriptional corepressor like 1): T369 FEKKRSFAPSTPLTGRRYLRE; S640 GSLRRDMQPLSPISVHERYSS; S650 SPISVHERYSSPTAGSAKRRL; S964 QDHMMDAPPLSPFPHIKQQPG; S975 PFPHIKQQPGSPRRISQQHSI; PMID 12006580, 11884610, 10069453
- RBL2 (RB transcriptional corepressor like 2): T401 FDKSKALRISTPLTGVRYIKE; S672 SPTTLYDRYSSPPASTTRRRL; S1035 SQANMDAPPLSPYPFVRTGSP; PMID 11157749
- SMAD3 (SMAD family member 3): T8 MSSILPFTPPIVKRLLGW; T179 GIEPQSNIPETPPPGYLSEDG; S213 GSPNLSPNPMSPAHNNLDLQP; PMID 15520018, 15241418
- UBTF (upstream binding transcription factor): S484 EREERGKLPESPKRAEEIWQQ; PMID 10202152
